glucogallin
Homo sapiens, Comparative Toxicogenomics Database, MeSH C060474

Interactions in context:
- glucogallin inhibits the reaction [Glucose results in increased expression of HSPA5 protein] (PMID 25451566)

Effects on cell and tissue processes:
- glucogallin inhibits the reaction [Glucose results in increased positive regulation of cell death], in Retinal Pigment Epithelium, Cell Line (PMID 25451566)
- glucogallin inhibits the reaction [Glucose results in decreased positive regulation of mitochondrial membrane potential], in Retinal Pigment Epithelium, Cell Line (PMID 25451566)
- glucogallin inhibits the reaction [Glucose results in increased positive regulation of reactive oxygen species biosynthetic process], in Retinal Pigment Epithelium, Cell Line (PMID 25451566)
- glucogallin inhibits the reaction [Glucose results in increased sorbitol biosynthetic process], in Retinal Pigment Epithelium, Cell Line (PMID 25451566)
